Caption: Polyol pathway.Notes: Shown are the two reactions catalyzed, respectively, by aldose reductase and sorbitol dehydrogenase. The pathway makes sorbitol from glucose, fructose from sorbitol, and NADH from NADPH via NAD+. Sorbitol can trigger osmotic stress and cell death; fructose can induce nonenzymatic glycation or contributes to nonalcoholic fatty liver disease. NADH can cause reductive stress that eventually leads to oxidative stress. Additionally, NADPH depletion can also impair glutathione reductase resulting in accumulation of oxidized glutathione that can further impair cellular redox balance.Abbreviations: GSSG, oxidized glutathione; GSH, reduced glutathione.
Paper: Sources and implications of NADH/NAD+ redox imbalance in diabetes and its complications. Jinzi Wu, et al. Diabetes Metab Syndr Obes. 2016;9:145-153. PMC4869616, F2
Pathway figure: Polyol pathway.Notes: Shown are the two reactions catalyzed, respectively, by aldose reductase and sorbitol dehydrogenase
